Naloxone
Anura, Comparative Toxicogenomics Database, MeSH D009270

Effects on cell and tissue processes:
- Naloxone inhibits the reaction [azidomorphine results in decreased chemical synaptic transmission], in Ganglia, Sympathetic (PMID 6122334)
- Naloxone inhibits the reaction [Fentanyl results in decreased chemical synaptic transmission], in Ganglia, Sympathetic (PMID 6122334)
- Naloxone inhibits the reaction [Methadone results in decreased chemical synaptic transmission], in Ganglia, Sympathetic (PMID 6122334)
- Naloxone inhibits the reaction [Oxycodone results in decreased chemical synaptic transmission], in Ganglia, Sympathetic (PMID 6122334)
